Organism: Phytophthora nicotianae (Potato buckeye rot agent) (Phytophthora parasitica)

Sub-pathway: L-histidine from 5-phospho-alpha-D-ribose 1-diphosphate
Step 6 of 9: Imidazoleglycerol-phosphate dehydratase, gene HIS3, UniProt P28624, EC 4.2.1.19
  D-erythro-1-(imidazol-4-yl)glycerol 3-phosphate = 3-(imidazol-4-yl)-2-oxopropyl phosphate + H2O [RHEA:11040]

Pathway: L-histidine biosynthesis (amino-acid biosynthesis) in Phytophthora nicotianae (Potato buckeye rot agent) (Phytophthora parasitica).
